Krt71 (MGI:MGI:1861586)
GO-CAM causal activity model. Organism: Mus musculus.

Annotated activities:
- Krt71 acts causally upstream of or within cytoskeleton organization [MGI:MGI:1855704]
- Krt71 has structural constituent of cytoskeleton [MGI:MGI:1855704]
Other statements:
- Krt71 (located in intermediate filament) [MGI:MGI:1855704]
- Krt71 (located in keratin filament (part of hair follicle)) [PMID 17920809]